Reaction: 8 (4Z,7Z,10Z,13Z,16Z,19Z)-docosahexaenoyl-CoA [side 1] + 24 FADH2 [side 2] + 24 NADPH [side 2] = 24 FAD [side 2] + 11 R group 2 Coenzyme A homo sapiens [side 1] + 24 NADP(+) [side 2]
Not balanced or not checked. Transport between compartments.
Compounds:
- (4Z,7Z,10Z,13Z,16Z,19Z)-docosahexaenoyl-CoA (MNXM1104405; chebi:74298), C43H62N7O17P3S, charge -4, SMILES CC/C=C\C/C=C\C/C=C\C/C=C\C/C=C\C/C=C\CCC(=O)SCCNC(=O)CCNC(=O)[C@H](O)C(C)(C)COP(=O)([O-])OP(=O)([O-])OC[C@H]1O[C@@H](N2C=NC3=C2N=CN=C3N)[C@H](O)[C@@H]1OP(=O)([O-])[O-]
- FADH2 (MNXM1105762; chebi:58307), C27H33N9O15P2, charge -2, SMILES CC1=CC2=C(C=C1C)N(C[C@H](O)[C@H](O)[C@H](O)COP(=O)([O-])OP(=O)([O-])OC[C@H]1O[C@@H](N3C=NC4=C3N=CN=C4N)[C@H](O)[C@@H]1O)C1=C(N2)C(=O)NC(=O)N1
- NADPH (MNXM738702; chebi:57783), C21H26N7O17P3, charge -4, SMILES NC(=O)C1=CN([C@@H]2O[C@H](COP(=O)([O-])OP(=O)([O-])OC[C@H]3O[C@@H](N4C=NC5=C4N=CN=C5N)[C@H](OP(=O)([O-])[O-])[C@@H]3O)[C@@H](O)[C@H]2O)C=CC1
- FAD (MNXM1364149; chebi:57692), C27H33N9O15P2, charge 0, SMILES CC1=CC2=C(C=C1C)N(C[C@H](O)[C@H](O)[C@H](O)COP(=O)(O)OP(=O)(O)OC[C@H]1O[C@@H](N3C=NC4=C3N=CN=C4N)[C@H](O)[C@@H]1O)C1=NC(=O)NC(=O)C1=N2
- R group 2 Coenzyme A homo sapiens (MNXM2278; biggM:R2coa_hs), C22H31N7O17P3S*, charge -4, SMILES [*]C(=O)SCCNC(=O)CCNC(=O)[C@H](O)C(C)(C)COP(=O)([O-])OP(=O)([O-])OC[C@H]1O[C@@H](N2C=NC3=C2N=CN=C3N)[C@H](O)[C@@H]1OP(=O)([O-])[O-]
- NADP(+) (MNXM5; chebi:58349), C21H25N7O17P3, charge -3, SMILES NC(=O)C1=CC=C[N+]([C@@H]2O[C@H](COP(=O)([O-])OP(=O)([O-])OC[C@H]3O[C@@H](N4C=NC5=C4N=CN=C5N)[C@H](OP(=O)([O-])[O-])[C@@H]3O)[C@@H](O)[C@H]2O)=C1

The same reaction in each source database:
- BiGG: 3 Flavin adenine dinucleotide oxidized [mitochondrion] + 3 Nicotinamide adenine dinucleotide phosphate [mitochondrion] + 1.375 R group 2 Coenzyme A homo sapiens [cytosol] = 3 Flavin adenine dinucleotide reduced [mitochondrion] + 3 H+ [mitochondrion] + 3 Nicotinamide adenine dinucleotide phosphate - reduced [mitochondrion] + Cervonyl coenzyme A [cytosol]

Names: R group artificial flux

Source identifiers: BiGG ARTFR213
MetaNetX MNXR142643
